# IL-17 receptor-IL-17F complex

Organism: Homo sapiens
Source: CORUM
Cell line: HEK 293T cells, stimulated with IL17A or IL17F
Purification: anti tag coimmunoprecipitation
Reference: PMID 16785495

IL-17A and IL-17F signaling is mediated by binding to the heteromeric receptor complex containing IL-17RA and IL-17RC (PMID: 16785495). The binding of IL-17RA to the IL-17 cytokines, IL-17A and IL-17F, leads to a conformational change of IL-17RA, which facilitates the binding of IL-17RC to the complex. IL-17RA binds to IL-17A with higher affinity than for IL-17F (PMID: 19838198).

Subunits (3):
- IL17RA (interleukin 17 receptor A): Interleukin-17 receptor A
- IL17RC (interleukin 17 receptor C): Interleukin-17 receptor C
- IL17F (interleukin 17F): Interleukin-17F

Synonyms: IL17F-IL17RA-IL17RC complex; IL-17F-IL-17RA-IL-17RC complex
Functions: defense response; immune response; cytokine-mediated signaling pathway; response to cytokine; regulation of inflammatory response; defense response to fungus; response to interleukin-17; interleukin-17-mediated signaling pathway; defense response to other organism
Drugs: The humanized monoclonal antibody bimekizumab (496.g3) has high affinity for both IL-17A and IL-17F. By binding to IL-17A, IL-17F, and the IL-17A/F heterodimer, bimekizumab inhibits the activation of the IL-17RA/RC receptor complex by these cytokines, and the subsequent inflammatory cascade (PMID: 32973785). The monoclonal antibody brodalumab specifically binds IL-17RA with high affinity and blocks downstream signaling induced by the ligands IL-17A, IL-17F, IL-17A/F heterodimer, and IL-25 (PMID: 34201664).
